Polyhydroxyalkanoate accumulation in Streptomyces coelicolor affected by SCO7613 gene region
Polyhydroxyalkanoate accumulation in Streptomyces coelicolor affected by SCO7613 gene region. Zeynep DEMİR ÖKSÜZ, et al. Turk J Biol. 2021;45(3):275-286. PMC8313934, F1

Putative metabolic pathway of poly-hydroxyalkanoate (PHA) biosynthesis in gram positive bacteria (Valappil et al., 2007). The last enzyme of the pathway, PHA synthase (PhaC), is responsible for the production of 3HB, 3HV and 4HB.
